MNXR168357: reaction in the MetaNetX namespace

Reaction: 1,2-dioctanoyl-sn-glycero-3-phospho-(1D-myo-inositol-3,4,5-trisphosphate) + H2O = 1,2-dioctanoyl-sn-glycero-3-phospho-(1D-myo-inositol-3,4-bisphosphate) + phosphate
Mass and charge balanced.
Compounds:
- 1,2-dioctanoyl-sn-glycero-3-phospho-(1D-myo-inositol-3,4,5-trisphosphate) (MNXM146035; chebi:83416), C25H43O22P4, charge -7, SMILES CCCCCCCC(=O)OC[C@H](COP(=O)([O-])O[C@H]1[C@H](O)[C@@H](OP(=O)([O-])[O-])[C@H](OP(=O)([O-])[O-])[C@@H](OP(=O)([O-])[O-])[C@H]1O)OC(=O)CCCCCCC
- H2O (WATER; mnx:WATER), H2O, charge 0, SMILES [H]O[H]
- 1,2-dioctanoyl-sn-glycero-3-phospho-(1D-myo-inositol-3,4-bisphosphate) (MNXM146756; chebi:83417), C25H44O19P3, charge -5, SMILES CCCCCCCC(=O)OC[C@H](COP(=O)([O-])O[C@H]1[C@H](O)[C@@H](O)[C@H](OP(=O)([O-])[O-])[C@@H](OP(=O)([O-])[O-])[C@H]1O)OC(=O)CCCCCCC
- phosphate (MNXM9; chebi:43474), HO4P, charge -2, SMILES [H]OP(=O)([O-])[O-]

The same reaction in each source database:
- Rhea 43548: 1,2-dioctanoyl-sn-glycero-3-phospho-(1D-myo-inositol-3,4,5-trisphosphate) + H2O = 1,2-dioctanoyl-sn-glycero-3-phospho-(1D-myo-inositol-3,4-bisphosphate) + phosphate
